Candidate Homo sapiens genes, from OCR of the figure and alias matching: FAS, CD36, CTLA4, FOXP3, TKT, PTEN, FOXO1, TFAM, GGPS1, FNTA, FNTB, HIF1A, STAT4, SCAP, ICOS

Caption: Lipid metabolism enhances treg-mediated immunosuppression. Lipid metabolism is conducive to the expression of PD-1, CTLA-4, ICOS, and FOXP3 in Tregs, enhancing immunosuppressive ability. Free fatty acids uptake enhances FAO through activating the PPAR pathway. Inhibition of PI3K-AKT-mTORC1 pathway-mediated glycolysis is conducive to the enhancement of FAO. PTEN, AMPK, PP2A, HIF2α, and FOXP3 are inhibitory molecules of the PI3K-AKT-mTORC1 pathway, which attenuate glycolysis. Oleic acids, increased reactive oxygen species levels, and PD1/CTLA-4 signal transduction are beneficial to the expression of FOXP3, inhibit glycolysis, and promote FAO. FAS is essential for the expression of immunosuppressive molecules. Here, a large amount of acetyl-coa produced by glycolysis can be used as a substrate for the synthesis of fatty acids and cholesterol, where mTORC1 has been reported to upregulate expression of CTLA-4, ICOS by activating the mevalonate pathway. Activation of the mevalonate pathway is also associated with enhanced PD-1 expression
Paper: Lipid metabolism in tumor-infiltrating regulatory T cells: perspective to precision immunotherapy. Yukai Shan, et al. Biomark Res. 2024;12:41. PMC11034130, F2
Pathway figure: Lipid metabolism in tumor-infiltrating regulatory T cells: perspective to precision immunotherapy
